MNXR137130: Cysteamine transport via proton antiport

Reaction: PMF (MNXM01) [side 1] + cysteamine (MNXM1226) [side 2] = PMF (MNXM01) [side 2] + cysteamine (MNXM1226) [side 1]
Mass and charge balanced. Transport between compartments.

The same reaction in each source database:
- ModelSEED rxn12622 (Cysteamine transport via proton antiport): H+ [inside] + Cysteamine [outside] = H+ [outside] + Cysteamine [inside]
